Scheme of the mechanisms involved in the rise of blood pressure in low calcium intake by an increase in peripheral vascular resistance
Mechanisms Involved in the Relationship between Low Calcium Intake and High Blood Pressure. Cecilia Villa-Etchegoyen, et al. Nutrients. 2019 May;11(5):1112. PMC6566648, F1

Scheme of the mechanisms involved in the rise of blood pressure in low calcium intake by an increase in peripheral vascular resistance. Low calcium intake decreases plasmatic calcium concentration ([Ca2+]plasma), stimulating the release of parathyroid hormone (PTH) and parathyroid hypertensive factor (PHF), the synthesis of calcitriol, and the activation of the renin–angiotensin–aldosterone system (RAAS). In vascular smooth muscle cells (VSMC), angiotensin II via the angiotensin II type I receptor (AT1R)/Gq/phospholipase C (PLC)/inositol trisphosphate (IP3) pathway, PTH via PTHr-1/Gs/3′,5′-cyclic adenosine monophosphate (cAMP)/protein kinase A (PKA), and calcitriol via adenylate cyclase (AC)/cAMP/PKA and PLC/IP3 signaling pathways increased the intracellular calcium concentration ([Ca2+]i). The rise of [Ca2+]i leads to vasoconstriction, and hence increases in peripheral vascular resistance and blood pressure. The PHF mechanism of action remains unknown. See text for further details.
